Herpesviridae envelope glycoprotein I
KEGG ortholog K26024
Symbol: gI, US7

## Pathways
- Virion - Herpesvirus (map03266)

## Functional classification
- KEGG Orthology (KO) > Brite Hierarchies > Viral protein families > Viral proteins
- Viral proteins > dsDNA viruses > Human herpes simplex virus 1/2

## References
- McGeoch DJ et al. Sequence determination and genetic content of the short unique region in the genome of herpes simplex virus type 1. J Mol Biol 181:1-13 (1985) PMID:2984429
- Johnson DC et al. Herpes simplex virus immunoglobulin G Fc receptor activity depends on a complex of two viral glycoproteins, gE and gI. J Virol 62:1347-54 (1988) PMID:2831396
